Kinase or kinase group: Yes (YES proto-oncogene 1, Src family tyrosine kinase)
Species: Mus musculus
Database: Phospho.ELM

Substrates and sites (1):
- Yes1 (YES proto-oncogene 1, Src family tyrosine kinase): Y32 TEPVSPSASHYGVEHATVAPT; Y424 GLARLIEDNEYTARQGAKFPI; PMID 9058199
